Target: SCN4A
Organism: Homo sapiens
Identifier: P35499
Protein name: Sodium channel protein type 4 subunit alpha

Regulation collected from pathway and interaction resources:
1. SNTA1 (Alpha-1-syntrophin) acts on SCN4A [HPRD, InnateDB, PDZBase; PMID 9412493, 15123239]
2. CALM1 (Calmodulin-1) acts on SCN4A [CellTalkDB, Fantom5, iTALK; PMID 30944319]
3. CALM2 (Calmodulin-2) acts on SCN4A [CellTalkDB, Fantom5, iTALK; PMID 18270170]
4. CALM3 (Calmodulin-3) acts on SCN4A [CellTalkDB, Fantom5, iTALK; PMID 31072926]
5. FGF11 (Fibroblast growth factor 11) inhibits SCN4A [SIGNOR; PMID 20679355]
6. FGF12 (Fibroblast growth factor 12) inhibits SCN4A [SIGNOR; PMID 20679355]
7. FGF13 (Fibroblast growth factor 13) inhibits SCN4A [SIGNOR; PMID 20679355]
8. FGF14 (Fibroblast growth factor 14) inhibits SCN4A [SIGNOR; PMID 20679355]
9. NEDD4L (E3 ubiquitin-protein ligase NEDD4-like) inhibits SCN4A [SIGNOR; PMID 23778145]

Intercellular roles and location: cell surface, extracellular, intracellular, ion channel, peripheral, plasma membrane, transmembrane, transporter